Tricarballylate Utilization

Functional roles, each with the reactions it catalyses.

TcuA: flavoprotein used to oxidize tricarballylate to cis-aconitate
  Ubiquinone-8 + tricarballylate => cis-Aconitate + Ubiquinol-8 (rxn12500)
TcuB: works with TcuA to oxidize tricarballylate to cis-aconitate
  Ubiquinone-8 + tricarballylate => cis-Aconitate + Ubiquinol-8 (rxn12500)

Class: Carbohydrates > Organic acids